Drug: Plinabulin (USAN/INN)
KEGG drug D09655

## Properties
* Formula: C19H20N4O2
* Exact mass: 336.1586
* Mol weight: 336.39

## Efficacy
* Antineoplastic

## Comment
* tubulin depolymerizing agent

## Cross-references
* CAS: 714272-27-2
* PubChem: 124490395
* ChEBI: 177413
* PDB-CCD: PN6[PDBj]
* LigandBox: D09655
